phosphatidylserine ditetradec-7-enoyl (cpd15554) in ModelSEED biochemistry

formula C34H60NO10P, charge -2, mass 673.0

BiGG ps141

Formed in:
- L-Serine + CDP-1,2-ditetradec-7-enoylglycerol <=> CMP + 2 H+ + phosphatidylserine ditetradec-7-enoyl (rxn09207, EC 2.7.8.8)
Consumed in:
- 2 H+ + phosphatidylserine ditetradec-7-enoyl <=> CO2 + phosphatidylethanolamine ditetradec-7-enoyl (rxn09199, EC 4.1.1.65)